rifamycin polyketide synthase modules 1, 2 and 3
KEGG ortholog K15670
Symbol: rifA
EC: 6.2.1.74

## Pathways
Biosynthesis of ansamycins (map01051)
Type I polyketide structures (map01052)

## Functional classification
KEGG Orthology (KO) > Brite Hierarchies > Protein families: metabolism > Polyketide biosynthesis proteins
Enzymes > 6. Ligases > 6.2  Forming carbon-sulfur bonds > 6.2.1  Acid-thiol ligases > 6.2.1.74  3-amino-5-hydroxybenzoate---[acyl-carrier protein] ligase
Polyketide biosynthesis proteins > Polyketide synthase (PKS) > Modular type I PKS > cis-AT PKS > Rifamycin PKS

## Cross-references
COG: COG3321 COG0318 COG1028

## References
Zhao W et al. Complete genome sequence of the rifamycin SV-producing Amycolatopsis mediterranei U32 revealed its genetic characteristics in phylogeny and metabolism. Cell Res 20:1096-108 (2010) doi:10.1038/cr.2010.87
August PR et al. Biosynthesis of the ansamycin antibiotic rifamycin: deductions from the molecular analysis of the rif biosynthetic gene cluster of Amycolatopsis mediterranei S699. Chem Biol 5:69-79 (1998) PMID:9512878
